Repeated Small Perturbation Approach Reveals Transcriptomic Steady States
Repeated Small Perturbation Approach Reveals Transcriptomic Steady States. Ching-Lung Huang, et al. PLoS One. 2011;6(12):e29241. PMC3240659, F3

A) Up-regulated genes are primarily associated with the functions of anti-proliferation, anti-mitogenesis, and apoptosis. B) Down-regulated genes are mainly related to the functions of proliferation, mitogenesis, and anti-apoptosis. The plus and the minus symbols mark positive and negative regulations, respectively. Yellow boxes mark biological functions. Purple circles mark genes teased out by the steady-state model-fitting algorithm. Genes without data connection in the PathwayAssist database are pictured on the left without connection.

Text mining of the figure suggests these Homo sapiens genes: SEMA3B, ID2, ZFP36L2, CASP3, CDKN1A, PMAIP1, GADD45A, TP53, UGCG, SLC38A1, TGFBR2, MCM7, CNN3, EMP1, PTGS2, SMAD7, XPO1
